BirA - Clostridia-1
Clostridia-1, RegPrecise 3

Biological process: Biotin biosynthesis
Effector: Biotin
Regulator family: BirA
Regulator type: Transcription factor
Regulation mode: repressor
Genomes: Clostridium beijerincki NCIMB 8052 (3 genes); Clostridium tetani E88 (4 genes); Clostridium acetobutylicum ATCC 824 (8 genes); Clostridium novyi NT (6 genes); Clostridium botulinum A str. ATCC 3502 (3 genes); Clostridium kluyveri DSM 555 (6 genes); Clostridium butyricum 5521 (5 genes)
Most common sites: TTGTAAAC-(16)-GTTTACAA, TTGTTAAC-(16)-GTTGACAA, TTGTTAAC-(15)-GTTGACAA, TAGTCAAC-(16)-GTTGACAA, TTGTCATC-(16)-GTTAACAA, CTGTTAAC-(16)-GTTTACAA

Regulated gene orthologs, most conserved first:
- bioB (Biotin synthase (EC 2.8.1.6)): 6 of 7 genomes (Cbei_1914, CTC00151, CAC0210, NT01CX_1470, CBO2259, CKL_1696)
- bioY2 (Substrate-specific component BioY of biotin ECF transporter): 6 of 7 genomes (Cbei_1913, CTC02091, CAC3456, NT01CX_0019, CKL_2248, CBY_1671)
- bioY1 (Substrate-specific component BioY of biotin ECF transporter): 6 of 7 genomes (CTC01861, CAC1360, NT01CX_1467, CBO2260, CKL_0936, CBY_3768)
- bioD (Dethiobiotin synthetase (EC 6.3.3.3)): 6 of 7 genomes (CTC01860, CAC1361, NT01CX_1468, CBO2258, CKL_0937, CBY_3767)
- CAC3455 (Iron-sulfur binding protein, hypothetical): 5 of 7 genomes (Cbei_1756, CAC3455, NT01CX_0018, CKL_2249, CBY_0442)
- bioA (Adenosylmethionine-8-amino-7-oxononanoate aminotransferase (EC 2.6.1.62)): 4 of 7 genomes (CAC1362, NT01CX_1469, CKL_0938, CBY_3766)
- birA (Biotin-protein ligase (EC 6.3.4.15) / Biotin operon repressor): 1 of 7 genomes (CAC0212)
